Class: enzyme

Ligands:
- Cl-amidine (inhibitor, inhibition; human; PMID 25742366)
- compound 14b [PMID: 25742366] (inhibitor, irreversible inhibition, selective; human; PMID 25742366)
- compound 3 [PMID: 24440480] (inhibitor, irreversible inhibition; PMID 24440480)
- streptonigrin (inhibitor, inhibition; pIC50 6.4)

Target: peptidyl arginine deiminase 3
Family: Peptidyl arginine deiminases (PADI)
Genes: human PADI3; mouse Padi3; rat Padi3